Pathway: malonyl-CoA biosynthesis
Organism: Streptococcus pyogenes serotype M6 (strain ATCC BAA-946 / MGAS10394)

Class: Lipid metabolism

Sub-pathway: malonyl-CoA from acetyl-CoA
Step 1 of 1: Acetyl-coenzyme A carboxylase carboxyl transferase subunit beta, gene accD (M6_Spy1479), UniProt Q5XAE9, EC 2.1.3.15
  N(6)-carboxybiotinyl-L-lysyl-[protein] + acetyl-CoA = N(6)-biotinyl-L-lysyl-[protein] + malonyl-CoA [RHEA:54728]
  Cofactors: Zn(2+)
  Location: Cytoplasm
  Evidence for the pathway: by sequence model
